EC 5.4.4.3: 3-(hydroxyamino)phenol mutase (BRENDA)
Reaction: 3-hydroxyaminophenol = aminohydroquinone
Class: Isomerases > Intramolecular transferases > Transferring hydroxy groups
Synonyms: 3-hydroxylaminophenol mutase, 3HAP mutase
KEGG pathways: Aminobenzoate degradation; Microbial metabolism in diverse environments
MetaCyc pathways: 4-nitrotoluene degradation II

Protein:
- JMP134; Cupriavidus necator, Cupriavidus necator JMP 134-1 [Schenzle 1999]

Reaction and mechanism:
- 3-hydroxyaminophenol = aminohydroquinone (enzyme requires neither a cofactor nor oxygen for the enzymatic reaction, enzyme catalyzes a Bamberg-type rearrangement); Cupriavidus necator [Schenzle 1999]

Natural substrates and products:
- 3-hydroxyaminophenol -> aminohydroquinone (the enzyme is involved in the degradative pathway of 3-nitrophenol); Cupriavidus necator, Cupriavidus necator JMP 134-1 [Schenzle 1999]

Substrates and products:
- not: 4-hydroxylaminobenzoate; Cupriavidus necator, Cupriavidus necator JMP 134-1 [Schenzle 1999]
- 2-chloro-5-hydroxylaminophenol -> 2-amino-5-chlorohydroquinone; Cupriavidus necator, Cupriavidus necator JMP 134-1 [Schenzle 1999]
- 3-hydroxyaminophenol -> aminohydroquinone (the enzymatic reaction is regiospecific: the enzyme directs the formation of aminohydroquinone exclusively, whereas the chemical reaction forms the isomeric 4-aminocatechol); Cupriavidus necator, Cupriavidus necator JMP 134-1 [Schenzle 1999]
- 4-hydroxyaminotoluene -> 6-amino-m-cresol; Cupriavidus necator [Schenzle 1999]
- hydroxylaminobenzene -> 2-aminophenol + 4-aminophenol; Cupriavidus necator, Cupriavidus necator JMP 134-1 [Schenzle 1999]

Metals and ions:
- metal cations play no role in the reaction mechanism; Cupriavidus necator [Schenzle 1999]

Inhibitors (-):
- not: EDTA, tiron, 10 mM DTT, 0.026 mM NaBH4, 0.1 mM KOCN, 0.1 mM NaN3, Co2+, Cu2+, Fe2+, Fe3+, Mg2+, Mn2+, Ni2+, Zn2+, NaNO2, hydroxylamine; Cupriavidus necator [Schenzle 1999]
- 1,10-phenanthroline (weak); Cupriavidus necator [Schenzle 1999]
- 3-nitrosophenol (autoxidation product of substrate 3-hydroxyaminophenol, inhibition can be partly reversed by addition of 2 mM DTT and/or 10 mM hydroxylamine); Cupriavidus necator [Schenzle 1999]
- AgNO3 (at 1 mM); Cupriavidus necator [Schenzle 1999]
- H2O2 (at 0.0003 mM); Cupriavidus necator [Schenzle 1999]
- L-cysteine (39% loss of activity after 90 min, 83% loss of activity after 240 min); Cupriavidus necator [Schenzle 1999]

KM:
- 0.1 mM for 3-hydroxyaminophenol (pH 7.0, on ice); Cupriavidus necator [Schenzle 1999]

Specific activity:
- 4.7 µmol/min/mg; Cupriavidus necator [Schenzle 1999]

Source tissue:
- culture condition:3-nitrophenol grown-cell; Cupriavidus necator [Schenzle 1999]
- culture condition:succinate-grown cell; Cupriavidus necator [Schenzle 1999]

Subunits:
- x * 62000, SDS-PAGE; Cupriavidus necator [Schenzle 1999]

Molecular weight:
- 62000 Da (x * 62000, SDS-PAGE); Cupriavidus necator [Schenzle 1999]

pH optimum:
- 6.5; Cupriavidus necator [Schenzle 1999]

pI:
- 4.5 (chromatofocusing); Cupriavidus necator [Schenzle 1999]

Thermal stability:
- 60 °C (1 min: 72% loss of activity, 8 min: complete loss of activity); Cupriavidus necator [Schenzle 1999]

Storage:
- -70°C, 7% loss of activity, after 30 days; Cupriavidus necator [Schenzle 1999]
- storage on ice, 13% loss of activity after 14 days; Cupriavidus necator [Schenzle 1999]
- storage on ice, 37% loss of activity after 38 days; Cupriavidus necator [Schenzle 1999]

References:
[Schenzle 1999] Schenzle, A.; Lenke, H.; Spain, J.C.; Knackmuss, H.J. 3-Hydroxylaminophenol mutase from Ralstonia eutropha JMP134 catalyzes a Bamberger rearrangement (1999), J. Bacteriol., 181, 1444-1450.